Organism: Comamonadaceae
Source: RegPrecise 3
Regulator type: Transcription factor
Genomes: Polaromonas sp. JS666 (9 genes); Verminephrobacter eiseniae EF01-2 (8 genes); Variovorax paradoxus S110 (9 genes)
Most common sites: CTAGTGGTAAACCACTAT, ATAGTGGTAAACCACTAA, AAATTGGTATACCACTTA, TAATTGGTAAACCATCTT, AAGATGGTTTACCAATTA, TAAGTGGTATACCAATTT

Regulated gene orthologs, most conserved first:
- uxuR3 (Predicted transcriptional regulator for glucuronate utilization, GntR family): 3 of 3 genomes (Bpro_3977, Veis_3567, Vapar_2876)
- Bpro_3978 (Mandelate racemase/muconate lactonizing enzyme, C-terminal domain protein): 3 of 3 genomes (Bpro_3978, Veis_3561, Vapar_2883)
- COG0834 (ABC-type amino acid transport/signal transduction systems, periplasmic component/domain): 3 of 3 genomes (Bpro_3976, Veis_3566, Vapar_2878)
- COG0765 (ABC-type amino acid transport system, permease component): 3 of 3 genomes (Bpro_3975, Veis_3564, Vapar_2880)
- COG0765-2 (ABC-type amino acid transport system, permease component): 3 of 3 genomes (Bpro_3974, Veis_3563, Vapar_2881)
- COG1126 (ABC-type polar amino acid transport system, ATPase component): 3 of 3 genomes (Bpro_3973, Veis_3562, Vapar_2882)
- uxuA (D-mannonate oxidoreductase (EC 1.1.1.57)): 3 of 3 genomes (Bpro_3970, Veis_3560, Vapar_2884)
- COG1063 (Zn-dependent dehydrogenase): 2 of 3 genomes (Veis_3565, Vapar_2879)
- COG2055 (Malate dehydrogenase (EC 1.1.1.37)): 1 of 3 genomes (Bpro_3972)
- COG2706 (3-carboxymuconate cyclase): 1 of 3 genomes (Bpro_3971)
- Aave_2470 (Cyclohexadienyl dehydratase (EC 4.2.1.51)(EC 4.2.1.91) # Periplasmic precursor): 1 of 3 genomes (Vapar_2877)

Regulog: UxuR3 - Comamonadaceae
Biological process: Glucuronate utilization
Regulator family: GntR/Others
